Regulation of VM formation and NPC metastasis by the miR-124/Foxq1 axis
Foxq1 promotes metastasis of nasopharyngeal carcinoma by inducing vasculogenic mimicry via the EGFR signaling pathway. Yunfan Luo, et al. Cell Death Dis. 2021 May;12(5):411. PMC8055972, F8

Foxq1, which is the target of miR-124, could directly binds to the EGFR promoter and regulates EGFR transcription, which further promotes NPC growth and metastasis through upregulating EGFR signaling pathway and VM-related genes.

Candidate Homo sapiens genes, from OCR of the figure and alias matching: CDH5, MMP9, FOXQ1, MMP2, EGFR
Candidate Mus musculus genes, from OCR of the figure and alias matching: Cdh5, Mmp9, Foxq1, Mmp2, Egfr
